MNXR191176: L-1-phosphatidylethanolamine:L-serine phosphatidyltransferase

Reaction: Phosphatidylserine (MNXM1108036) + ethanolamine (MNXM218) = phosphatidylethanolamine (MNXM115) + H(+) (MNXM1) + L-serine (MNXM737787)
Mass and charge balanced.
Compounds:
- Phosphatidylserine (MNXM1108036; keggC:C02737), C8H12NO10P*2, charge 0, SMILES [*]C(=O)OCC(COP(=O)(O)OC[C@H](N)C(=O)O)OC([*])=O
- ethanolamine (MNXM218; chebi:57603), C2H8NO, charge 1, SMILES [NH3+]CCO
- phosphatidylethanolamine (MNXM115; chebi:16038), C7H12NO8P*2, charge 0, SMILES [*]C(=O)OCC(COP(=O)(O)OCCN)OC([*])=O
- H(+) (MNXM1; mnx:PROTON), H, charge 1, SMILES [H+]
- L-serine (MNXM737787; chebi:33384), C3H7NO3, charge 0, SMILES [NH3+][C@@H](CO)C(=O)[O-]
EC numbers: 2.7.8.29 (L-serine-phosphatidylethanolamine phosphatidyltransferase)

The same reaction in each source database:
- KEGG R07376 (L-1-phosphatidylethanolamine:L-serine phosphatidyltransferase): Phosphatidylethanolamine + L-Serine <=> Phosphatidylserine + Ethanolamine
